Pathway figure: Carotenoids from Cyanobacteria: Biotechnological Potential and Optimization Strategies
Paper: Carotenoids from Cyanobacteria: Biotechnological Potential and Optimization Strategies. Fernando Pagels, et al. Biomolecules. 2021 May;11(5):735. PMC8156961, F1

Caption: Biosynthetic pathway of carotenoids in cyanobacteria.
